Pyridoxal 5'-phosphate salvage in Mycobacterium tuberculosis (strain ATCC 25618 / H37Rv)

Class: Cofactor metabolism

Sub-pathway: pyridoxal 5'-phosphate from pyridoxine 5'-phosphate
Step 1 of 1: Pyridoxine 5'-phosphate oxidase, gene pdxH (Rv2607), UniProt P9WIJ1, EC 1.4.3.5
  pyridoxine 5'-phosphate + O2 = pyridoxal 5'-phosphate + H2O2 [RHEA:15149] PMID:22110704
  Cofactors: FMN
  Function: Catalyzes the oxidation of pyridoxine 5'-phosphate (PNP) into pyridoxal 5'-phosphate (PLP). Unlike many PNPOx enzymes, Rv2607 does not recognize pyridoxamine 5'-phosphate (PMP) as a substrate.
  Evidence for the pathway: experimental (PMID:22110704)
